dnmbp (ZFIN:ZDB-GENE-101026-2)
Organism: Danio rerio
Type: Gene Ontology causal activity model

Annotated activities:
- dnmbp acts causally upstream of or within cilium assembly [PMID 26895965]
- dnmbp acts causally upstream of or within kidney development [PMID 26895965]